EC 3.4.22.53: calpain-2 (BRENDA) (part 4 of 4)
Reaction: broad endopeptidase specificity

Protein in Tilapia sp.: studied in [Wang 1991]; Tilapia nilotica * Tilapia aurea [Wang 1993]
Metals and ions in Tilapia sp.: Ba2+ 5 mM 85.4% of the activation with 5 mM Ca2+ [Wang 1991]; Ca2+ activates [Wang 1991]; Mn2+ 5 mM 73.6% of the activation with 5 mM Ca2+. Synergistic activating effect with Ca2+ [Wang 1991]; Sr2+ 5 mM 91% of the activation with 5 mM Ca2+ [Wang 1991]; Ba2+ (5 mM, activates) [Wang 1993]; Ca2+ (half-maximal activity at 0.23 mM, maximal activity at 1-2.5 mM) [Wang 1993]; Co2+ (5 mM, activates) [Wang 1993]; Mn2+ (5 mM, activates) [Wang 1993]; Sr2+ (5 mM, activates) [Wang 1993]
Activators (+) in Tilapia sp.: 2-mercaptoethanol (1 mM, activates) [Wang 1993]; dithiothreitol (1 mM, activates) [Wang 1993]; glutathione (1 mM, activates) [Wang 1993]
Inhibitors (-) in Tilapia sp.: Cd2+ 5 mM, inhibits in presence of 5 mM Ca2+ [Wang 1991]; Co2+ 5 mM, inhibits in presence of 5 mM Ca2+ [Wang 1991]; Cu2+ 5 mM, inhibits in presence of 5 mM Ca2+ [Wang 1991]; Fe2+ 5 mM, inhibits in presence of 5 mM Ca2+ [Wang 1991]; Hg2+ 5 mM, inhibits in presence of 5 mM Ca2+ [Wang 1991]; K+ inhibits at high concentrations [Wang 1991]; Na+ inhibits at high concentrations [Wang 1991]; NEM 3.0 mM, high inhibition of activity in presence or absence of Ca2+ [Wang 1991]; Ni2+ 5 mM, inhibits in presence of 5 mM Ca2+ [Wang 1991]; Polyethylene glycol PEG-4000, PEG-100000 or PEG-20000, inhibition at concentrations higher than 0.5% [Wang 1991]; Zn2+ 5 mM, inhibits in presence of 5 mM Ca2+ [Wang 1991]; antipain (0.02 mM, 87% loss of activity) [Wang 1993]; calpain inhibitor I (0.002 mM, 90% loss of activity) [Wang 1993]; calpain inhibitor II (0.002 mM, 93% loss of activity) [Wang 1993]; Cd2+ (5 mM) [Wang 1993]; Cu2+ (5 mM) [Wang 1993]; Fe2+ (5 mM) [Wang 1993]; Fe3+ (5 mM) [Wang 1993]; Hg2+ (5 mM) [Wang 1993]; iodoacetic acid (1 mM, 99% loss of activity) [Wang 1993]; K+ (5 mM, inhibits in presence of 5 mM Ca2+) [Wang 1993]; leupeptin (0.002 mM, 93% loss of activity) [Wang 1993]; Mg2+ (5 mM, inhibits in presence of 5 mM Ca2+) [Wang 1993]; Na+ (5 mM, inhibits in presence of 5 mM Ca2+) [Wang 1993]; Ni2+ (5 mM) [Wang 1993]; PCMB (1 mM, 42% inhibition) [Wang 1993]; Zn2+ (5 mM) [Wang 1993]
Source tissue in Tilapia sp.: muscle post-mortem [Wang 1991]; muscle [Wang 1993]
Subunits in Tilapia sp.: dimer (1 * 80000 + 1 * 28000, SDS-PAGE) [Wang 1993]
Molecular weight in Tilapia sp.: 28000 Da (1 * 80000 + 1 * 28000, SDS-PAGE) [Wang 1993]; 80000 Da (1 * 80000 + 1 * 28000, SDS-PAGE) [Wang 1993]; 110000 Da (gel filtration) [Wang 1993]
pH optimum in Tilapia sp.: 7.5 [Wang 1993]
Temperature optimum in Tilapia sp.: 30 [Wang 1991]; 30 °C [Wang 1993]
pH stability in Tilapia sp.: 5-9 (25°C, 30 min, stable in presence of 20 mM 2-mercaptoethanol) [Wang 1993]
Thermal stability in Tilapia sp.: 61 °C (10 min, 50% loss of activity) [Wang 1993]
Storage in Tilapia sp.: -20°C, stable for 8 days, complete inactivation after 2 months [Wang 1993]
Organism in Tilapia sp.: Tilapia nilotica * Tilapia aurea [Wang 1991]
Temperature Range [°C] in Tilapia sp.: 10 45 10°C: about 60% of maximal activity, 45°C: about 35% of maximal activity [Wang 1991]
pH Optimum in Tilapia sp.: 7.5 [Wang 1991]
pH Range in Tilapia sp.: 5 8.5 pH 5.0: about 50% of maximal activity, pH 8.5: about 30% of maximal activity [Wang 1991]

Protein in Oryctolagus cuniculus: CAPN2 (P06814) [Emori 1986, Minami 1987]; studied in [Penny 1985, Inomata 1984, Dourdin 1999, Han 1999]
Natural substrates and products in Oryctolagus cuniculus: the enzyme is involved in myoblast fusion by cleaving certain proteins. This cleavage could modify membrane and cytoskeleton organization for the myoblast to fuse [Dourdin 1999]; IkappaBalpha + H2O -> ? (a parallel pathway that degrades IkappaBalpha and activates NF-kappaB activation independently of the ubiquitin-proteasome pathway) [Han 1999]
Substrates and products in Oryctolagus cuniculus: succinyl-bovine serum albumin + H2O -> ? [Inomata 1984]; succinyl-bovine-serum-albumin + H2O -> ? [Inomata 1984]; succinyl-casein + H2O -> ? [Inomata 1984]; succinyl-insulin B + H2O -> ? [Inomata 1984]; succinyl-protamine + H2O -> ? [Inomata 1984]; desmin + H2O -> ? (product: two proteolytic fragments of 35000 Da and of 16000 Da) [Dourdin 1999]; Fibronectin + H2O -> ? [Dourdin 1999]; talin + H2O -> ? [Dourdin 1999]; vimentin + H2O -> ? (product: four proteolytic fragments: 3 major compounds of 54000 Da, 46000 Da and 20000 Da, and a minor fragment of 28000 Da) [Dourdin 1999]; Boc-Leu-Met-7-amino-4-chloromethylcoumarin -> ? [Han 1999]; casein + H2O -> ? [Han 1999]; IkappaBalpha + H2O -> ? [Han 1999]
Metals and ions in Oryctolagus cuniculus: Ca2+ (half-maximal activation at 0.8 mM, maximal activation at 1.5 mM) [Penny 1985]; Ca2+ (Ka-value: 0.7 mM) [Inomata 1984]; Sr2+ (activates, Ka: 5.1 mM) [Inomata 1984]
Activators (+) in Oryctolagus cuniculus: TNF-alpha (activates cytosolic enzyme) [Han 1999]
Inhibitors (-) in Oryctolagus cuniculus: antipain (0.01 mM, 80-90% inhibition) [Inomata 1984]; E-64c (0.01 mM, 80-90% inhibition) [Inomata 1984]; leupeptin (0.01 mM, 80-90% inhibition) [Inomata 1984]; pepstatin A (1 mM, 60-80% inhibition) [Inomata 1984]; TLCK (0.1 mM, 60-80% inhibition) [Inomata 1984]; benzyloxycarbonyl-Leu-Leu-leucinal [Han 1999]; benzyloxycarbonyl-Leu-Leu-phenylalaninal [Han 1999]; benzyloxycarbonyl-Leu-Leu-Tyr diazomethyl ketone [Han 1999]; benzyloxycarbonyl-Leu-norleucinal [Han 1999]; E-64 (i.e. trans-epoxysuccinyl-L-leucylamido-(4-guanido)butane) [Han 1999]
KM in Oryctolagus cuniculus: 2.2 mM for succinyl-bovine serum albumin (pH 7.5, 25°C) [Inomata 1984]; 10 mM for succinyl-casein (pH 7.5, 25°C) [Inomata 1984]; 101.3 mM for succinyl-protamine (pH 7.5, 25°C) [Inomata 1984]; 453.7 mM for succinyl-insulin B (pH 7.5, 25°C) [Inomata 1984]
Localisation in Oryctolagus cuniculus: cytosol [Han 1999]
Source tissue in Oryctolagus cuniculus: skeletal muscle [Penny 1985, Inomata 1984, Han 1999]
Subunits in Oryctolagus cuniculus: dimer (1 * 80000 + 1 * 28000, SDS-PAGE) [Penny 1985]
Molecular weight in Oryctolagus cuniculus: 28000 Da (1 * 80000 + 1 * 28000, SDS-PAGE) [Penny 1985]; 80000 Da (1 * 80000 + 1 * 28000, SDS-PAGE) [Penny 1985]
pH optimum in Oryctolagus cuniculus: 7.6 [Inomata 1984]
Thermal stability in Oryctolagus cuniculus: 60 °C (10 min, complete loss of activity) [Inomata 1984]
Cloning in Oryctolagus cuniculus: isolation of cDNA clone for the 80000 Da subunit [Emori 1986]; cDNA fragments corresponding to the domains with E-F hand structures in the large and small subunits are inserted into an expression vector pIC18 or pUC8. The resulting plasmids are used to transform Escherichia coli and isopropyl-1-thio-beta-D-galactoside-inducible expression is induced [Minami 1987]
Purification in Oryctolagus cuniculus: E-F hand structure-domains [Minami 1987]

Protein in Dicentrarchus labrax: studied in [Ladrat 2002]
Substrates and products in Dicentrarchus labrax: casein + H2O -> ? [Ladrat 2002]; succinyl-Leu-Tyr-7-amido-4-methylcoumarin + H2O -> ? [Ladrat 2002]
Metals and ions in Dicentrarchus labrax: Ba2+ (activates) [Ladrat 2002]; Ca2+ (best activator at 2.5 mM, maximal caseinolytic activity at 2.2 mM, half-maximal caseinolytic activity at 0.312 mM) [Ladrat 2002]; Cu2+ (activates) [Ladrat 2002]; Mn2+ (activates) [Ladrat 2002]; Sr2+ (2.5 mM, 66% of the activation obtained with Ca2+, maximal caseinolytic activity at 5.9 mM, half-maximal caseinolytic activity at 1.886 mM. Autolysis in presence of 5 mM Ca2+. The 80000 Da subunit is rapidly autolyzed in two smaller bands of 73000 Da and 69000 Da. The small subunit of 24000 da is degraded into three bands of 22000 Da, 19300 Da and 17800 Da. It is not clear whether autolysis is necessary for calpain to become proteolytically active) [Ladrat 2002]
Inhibitors (-) in Dicentrarchus labrax: (2S,3S)-trans-epoxysuccinyl-L-leucylamido-3-methylbutane ethyl ester (0.01 mM, 50% inhibition) [Ladrat 2002]; 3,4-dichloroisocoumarin (0.05 mM, 11% inhibition) [Ladrat 2002]; 4-[[(3,4-dinitrophenyl)carbonyl]amino]-2-(6-hydroxy-3-oxo-3H-xanthen-9-yl)benzoic acid (5 mM, 23% inhibition) [Ladrat 2002]; alpha2-Macroglobulin (0.05 mg/ml, 11% inhibition) [Ladrat 2002]; antipain (0.05 mM, complete inhibition) [Ladrat 2002]; calpain inhibitor I (0.05 mM, 99% inhibition) [Ladrat 2002]; calpain inhibitor II (0.05 mM, complete inhibition) [Ladrat 2002]; Co2+ (2.5 mM, strong) [Ladrat 2002]; E-64 (0.01 mM, 98% inhibition) [Ladrat 2002]; EDTA (5 mM, complete inhibition) [Ladrat 2002]; Fe2+ (2.5 mM, strong) [Ladrat 2002]; Fe3+ (2.5 mM, complete) [Ladrat 2002]; Hg2+ (2.5 mM, complete) [Ladrat 2002]; iodoacetic acid (0.1 mM, 99% inhibition) [Ladrat 2002]; leupeptin (0.05 mM, 99% inhibition) [Ladrat 2002]; Mn2+ (2.5 mM, strong) [Ladrat 2002]; N-tosyl-Lys-chloromethyl ketone (0.5 mM, 69% inhibition) [Ladrat 2002]; N-tosyl-Phe-chloromethyl ketone (0.5 mM, 91% inhibition) [Ladrat 2002]; NEM (5 mM, complete inhibition) [Ladrat 2002]; Ni2+ (2.5 mM, complete) [Ladrat 2002]; PCMB (5 mM, 24% inhibition) [Ladrat 2002]; pepstatin (0.01 mM, 99% inhibition) [Ladrat 2002]; PMSF (1 mM, 6% inhibition) [Ladrat 2002]; protease inhibitor (0.002 mg/ml, 6% inhibition) [Ladrat 2002]; Zn2+ (2.5 mM, complete) [Ladrat 2002]
KM in Dicentrarchus labrax: 0.431 mM for succinyl-Leu-Tyr-7-amido-4-methylcoumarin [Ladrat 2002]
Source tissue in Dicentrarchus labrax: white muscle (present in very low amounts, only 0.0033%) [Ladrat 2002]
Post-translational modification in Dicentrarchus labrax: the enzyme is neither glycosylated nor phosphorylated [Ladrat 2002]
Subunits in Dicentrarchus labrax: dimer (1 * 80000 + 1 * 24000, SDS-PAGE) [Ladrat 2002]
Molecular weight in Dicentrarchus labrax: 24000 Da (1 * 80000 + 1 * 24000, SDS-PAGE) [Ladrat 2002]; 80000 Da (1 * 80000 + 1 * 24000, SDS-PAGE) [Ladrat 2002]; 124000 Da (gel filtration) [Ladrat 2002]
pH optimum in Dicentrarchus labrax: 7 [Ladrat 2002]
Temperature optimum in Dicentrarchus labrax: 24 °C [Ladrat 2002]

Protein in Penaeus monodon: studied in [Wang 1993]
Metals and ions in Penaeus monodon: Ba2+ (5 mM, activates) [Wang 1993]; Ca2+ (half-maximal activity at 2.4 mM, maximal activity at 5 mM) [Wang 1993]; K+ (5 mM, activates in presence of 5 mM Ca2+) [Wang 1993]; Mg2+ (5 mM, activates in presence of 5 mM Ca2+) [Wang 1993]; Mn2+ (5 mM, activates) [Wang 1993]; Na+ (5 mM, activates in presence of 5 mM Ca2+) [Wang 1993]; Sr2+ (5 mM, activates) [Wang 1993]
Activators (+) in Penaeus monodon: 2-mercaptoethanol (1 mM, activates) [Wang 1993]; dithiothreitol (1 mM, activates) [Wang 1993]; glutathione (1 mM, activates) [Wang 1993]
Inhibitors (-) in Penaeus monodon: antipain (0.02 mM, 82% loss of activity) [Wang 1993]; calpain inhibitor I (0.002 mM, 95% loss of activity) [Wang 1993]; calpain inhibitor II (0.002 mM, 67% loss of activity) [Wang 1993]; Cd2+ (5 mM) [Wang 1993]; Co2+ (5 mM) [Wang 1993]; Cu2+ (5 mM) [Wang 1993]; Fe2+ (5 mM) [Wang 1993]; Fe3+ (5 mM) [Wang 1993]; Hg2+ (5 mM) [Wang 1993]; iodoacetic acid (1 mM, complete loss of activity) [Wang 1993]; leupeptin (0.002 mM, complete loss of activity) [Wang 1993]; Ni2+ (5 mM) [Wang 1993]; PCMB (1 mM, 56% inhibition) [Wang 1993]; Zn2+ (5 mM) [Wang 1993]
Source tissue in Penaeus monodon: muscle [Wang 1993]
Subunits in Penaeus monodon: dimer (2 * 80000, SDS-PAGE) [Wang 1993]
Molecular weight in Penaeus monodon: 80000 Da (2 * 80000, SDS-PAGE) [Wang 1993]; 160000 Da (gel filtration) [Wang 1993]
pH optimum in Penaeus monodon: 6.9 [Wang 1993]
Temperature optimum in Penaeus monodon: 30 °C [Wang 1993]
pH stability in Penaeus monodon: 5.5 (25°C, 30 min, about 30% loss of activity) [Wang 1993]; 6.5-7.5 (25°C, 30 min, stable in presence of 6 mM 2-mercaptoethanol) [Wang 1993]; 8.5 (25°C, 30 min, about 50% loss of activity) [Wang 1993]
Thermal stability in Penaeus monodon: 48.5 °C (10 min, 50% loss of activity) [Wang 1993]
Storage in Penaeus monodon: -20°C, stable for 8 days, 70% inactivation after 2 months [Wang 1993]

Protein in Pelophylax ridibundus: studied in [Sargianos 1994]
Substrates and products in Pelophylax ridibundus: casein + H2O -> ? [Sargianos 1994]
Metals and ions in Pelophylax ridibundus: Ba2+ (1 mM, decreases the Ca2+-requirement for maximal activity from 0.4 mM to 0.3 mM. Synergistic activating effect with Ca2+) [Sargianos 1994]; Ca2+ (half-maximal activity at 0.4 mM, maximal activity at 1.5 mM) [Sargianos 1994]; Mg2+ (1 mM decreases the Ca2+-requirement for maximal activity from 0.4 mM to 0.3 mM. Synergistic activating effect with Ca2+) [Sargianos 1994]; Mn2+ (1 mM, decreases the half-maximal Ca2+-requirement from 0.4 mM to 0.1 mM, decreases the Ca2+-requirement for maximal activity from 1.5 mM to 1 mM) [Sargianos 1994]; Sr2+ (1 mM, decreases the half-maximal Ca2+-requirement from 0.4 mM to 0.1 mM, decreases the Ca2+-requirement for maximal activity from 1.5 mM to 1 mM. Synergistic activating effect with Ca2+) [Sargianos 1994]
Inhibitors (-) in Pelophylax ridibundus: antipain (0.01 mM 56% inhibition) [Sargianos 1994]; Cd2+ (5 mM, completely blocks activation of the enzyme by Ca2+) [Sargianos 1994]; Co2+ (5 mM, completely blocks activation of the enzyme by Ca2+) [Sargianos 1994]; Cu2+ (5 mM, completely blocks activation of the enzyme by Ca2+) [Sargianos 1994]; E-64 (0.01 mM 89% inhibition) [Sargianos 1994]; iodoacetamide (1 mM, 64% inhibition) [Sargianos 1994]; iodoacetic acid (1 mM, 76% inhibition) [Sargianos 1994]; leupeptin (0.01 mM 85% inhibition) [Sargianos 1994]; NEM (1 mM, 93% inhibition) [Sargianos 1994]; Ni2+ (5 mM, completely blocks activation of the enzyme by Ca2+) [Sargianos 1994]; Zn2+ (5 mM, completely blocks activation of the enzyme by Ca2+) [Sargianos 1994]
Source tissue in Pelophylax ridibundus: skeletal muscle [Sargianos 1994]
Subunits in Pelophylax ridibundus: dimer (1 * 78000 + 1 * 28000, SDS-PAGE) [Sargianos 1994]
Molecular weight in Pelophylax ridibundus: 28000 Da (1 * 78000 + 1 * 28000, SDS-PAGE) [Sargianos 1994]; 78000 Da (1 * 78000 + 1 * 28000, SDS-PAGE) [Sargianos 1994]; 105000 Da (gel filtration) [Sargianos 1994]
Temperature optimum in Pelophylax ridibundus: 25 °C [Sargianos 1994]
Thermal stability in Pelophylax ridibundus: 55 °C (10 min, in absence of Ca2+, about 10% loss of activity) [Sargianos 1994]; 60 °C (10 min, in absence of Ca2+, about 90% loss of activity) [Sargianos 1994]

Protein in Struthio camelus: studied in [Mkwetshana 2002]
Substrates and products in Struthio camelus: Boc-Val-Leu-Lys-methylcoumarin + H2O -> ? [Mkwetshana 2002]; casein + H2O -> ? [Mkwetshana 2002]; succinyl-Leu-Leu-Val-Tyr-7-amido-4-methylcoumarin + H2O -> succinyl-Leu-Leu-Val-Tyr + 7-amino-4-methylcoumarin [Mkwetshana 2002]; succinyl-Leu-Tyr-7-amido-4-methylcoumarin + H2O -> succinyl-Leu-Tyr + 7-amino-4-methylcoumarin [Mkwetshana 2002]; t-Boc-Leu-Met-methylcoumarin + H2O -> ? [Mkwetshana 2002]
Metals and ions in Struthio camelus: Ca2+ (5 mM required for optimal activity) [Mkwetshana 2002]
Inhibitors (-) in Struthio camelus: antipain [Mkwetshana 2002]; leupeptin [Mkwetshana 2002]
Ki in Struthio camelus: 0.00092 mM for leupeptin (room temperature, pH 7.5, with succinyl-Met-Leu-methylcoumarin as substrate) [Mkwetshana 2002]; 0.00206 mM for antipain (room temperature, pH 7.5, with succinyl-Met-Leu-methylcoumarin as substrate) [Mkwetshana 2002]
KM in Struthio camelus: 3.18 mM for succinyl-Leu-Tyr-7-amido-4-methylcoumarin (pH 7.5, room temperature) [Mkwetshana 2002]; 5.33 mM for t-Boc-Leu-Met-methylcoumarin (pH 7.5, room temperature) [Mkwetshana 2002]; 7.5 mM for Boc-Val-Leu-Lys-methylcoumarin (pH 7.5, room temperature) [Mkwetshana 2002]; 19.32 mM for succinyl-Leu-Leu-Val-Tyr-methylcoumarin (pH 7.5, room temperature) [Mkwetshana 2002]
kcat in Struthio camelus: 0.0394 s-1 for succinyl-Leu-Leu-Val-Tyr-methylcoumarin (pH 7.5, room temperature) [Mkwetshana 2002]; 0.04 s-1 for succinyl-Leu-Tyr-7-amido-4-methylcoumarin (pH 7.5, room temperature) [Mkwetshana 2002]; 0.341 s-1 for Boc-Val-Leu-Lys-methylcoumarin (pH 7.5, room temperature) [Mkwetshana 2002]; 0.546 s-1 for t-Boc-Leu-Met-methylcoumarin [Mkwetshana 2002]
Source tissue in Struthio camelus: brain [Mkwetshana 2002]
Subunits in Struthio camelus: x * 84000, SDS-PAGE [Mkwetshana 2002]
Molecular weight in Struthio camelus: 84000 Da (x * 84000, SDS-PAGE) [Mkwetshana 2002]
pH optimum in Struthio camelus: 7.5 [Mkwetshana 2002]
pH range in Struthio camelus: 6-8.5 (pH 6.0: about 50% of maximal activity, pH 8.5: about 60% of maximal activity) [Mkwetshana 2002]
Temperature optimum in Struthio camelus: 37 °C [Mkwetshana 2002]
Temperature range in Struthio camelus: 10-40 °C (10°C: about 60% of maximal activity, 40°C: about 45% of maximal activity) [Mkwetshana 2002]

Protein in Macaca fuscata: studied in [Hirao 1984]
Substrates and products in Macaca fuscata: alpha-neoendorphin + H2O -> ? (cleavage of the 6Arg-7Lys bond) [Hirao 1984]; angiotensin + H2O -> ? (clevage of the 4tyr-5Ile bond) [Hirao 1984]; beta-lipotropin(61-91) + H2O -> ? (cleavage of the bonds: Thr76-Leu77, Lys84-Asn85 and Lys88-Lys89) [Hirao 1984]; beta-neoendorphin + H2O -> ? (cleavage of the 6Arg-7Lys bond) [Hirao 1984]; casein + H2O -> ? [Hirao 1984]; dynorphin (1-13) + H2O -> ? (cleavage of the 6Arg-7Arg bond) [Hirao 1984]; Leu-enkephalin + H2O -> ? (cleaved only slightly at the 1Tyr-2Gly bond) [Hirao 1984]; Met-enkephalin + H2O -> ? (cleaved only slightly at the 1Tyr-2Gly bond) [Hirao 1984]; neurotensin + H2O -> ? (cleavage of the 3Tyr-4Glu bond and the 5Asn-6Lys bond) [Hirao 1984]
Metals and ions in Macaca fuscata: Ca2+ (requires millimolar order calcium ions for activation) [Hirao 1984]
Inhibitors (-) in Macaca fuscata: antipain [Hirao 1984]; E-64 [Hirao 1984]; leupeptin [Hirao 1984]
Source tissue in Macaca fuscata: brain [Hirao 1984]
Subunits in Macaca fuscata: dimer (1 * 74000 + 1 * 20000, SDS-PAGE) [Hirao 1984]
Molecular weight in Macaca fuscata: 20000 Da (1 * 74000 + 1 * 20000, SDS-PAGE) [Hirao 1984]; 74000 Da (1 * 74000 + 1 * 20000, SDS-PAGE) [Hirao 1984]; 110000 Da (gel filtration) [Hirao 1984]
pH optimum in Macaca fuscata: 7.5-8 [Hirao 1984]

Protein in Gallus gallus: studied in [Murakami 1988]; CAPN2 (Q92178) [Sorimachi H.; Tsukahara T.; Okada-Ban M.; Sugita H.; Ishiura S.; Suzuki K. 1995, Biswas 2019]
Metals and ions in Gallus gallus: Ca2+ (half-maximal activity at 0.18 mM) [Murakami 1988]
Inhibitors (-) in Gallus gallus: calpastatin [Biswas 2019]
Source tissue in Gallus gallus: erythrocyte (nucleated) [Murakami 1988]; muscle [Sorimachi H.; Tsukahara T.; Okada-Ban M.; Sugita H.; Ishiura S.; Suzuki K. 1995]; pectoral muscle [Biswas 2019]
Subunits in Gallus gallus: dimer (1 * 80000 + 1 * 28000, SDS-PAGE) [Murakami 1988]
Molecular weight in Gallus gallus: 28000 Da (1 * 80000 + 1 * 28000, SDS-PAGE) [Murakami 1988]; 80000 Da (1 * 80000 + 1 * 28000, SDS-PAGE) [Murakami 1988]
Purification in Gallus gallus: single-step purification of calpain-1, calpain-2, and calpastatin using anion-exchange chromatography [Biswas 2019]

Protein in Allomyces arbusculus: studied in [Ojha 2003]
Substrates and products in Allomyces arbusculus: alpha-tubulin + H2O -> ? (complete digestion of alpha-tubulin with little effect on beta-tubulin) [Ojha 2003]; benzoyl-Arg p-nitroanilide + H2O -> ? [Ojha 2003]
Localisation in Allomyces arbusculus: cytosol (maily cytosolic) [Ojha 2003]; microsome (3.9% of the activity) [Ojha 2003]; nucleus (0.2% of the activity) [Ojha 2003]; plasma membrane (0.7% of the activity) [Ojha 2003]
Source tissue in Allomyces arbusculus: hypha (prefominantly localized in the growing hyphal and rhizoidal apices) [Ojha 2003]; mycelium [Ojha 2003]

Protein in Salmo salar: studied in [Gaarder 2011]
Natural substrates and products in Salmo salar: casein + H2O -> ? [Gaarder 2011]
Metals and ions in Salmo salar: Ca2+ (maximum calcium requirement of 0.6 mM) [Gaarder 2011]
Inhibitors (-) in Salmo salar: calpastatin [Gaarder 2011]; calpastatin II [Gaarder 2011]
Source tissue in Salmo salar: muscle [Gaarder 2011]
Temperature optimum in Salmo salar: 25 °C [Gaarder 2011]
Purification in Salmo salar: DEAE Sephacel gel filtration [Gaarder 2011]
Names used in Salmo salar: m-calpain [Gaarder 2011]

Protein in Bos mutus: studied in [Zhang 2010]
Metals and ions in Bos mutus: Ca2+ (requires approximately 0.3 mM Ca2+ for half-maximal activity in vivo) [Zhang 2010]
Inhibitors (-) in Bos mutus: calpastatin (specific competitive inhibitor) [Zhang 2010]
Subunits in Bos mutus: heterodimer [Zhang 2010]
Molecular weight in Bos mutus: 100000 Da [Zhang 2010]
Names used in Bos mutus: CAPN II [Zhang 2010]; EC 3.4.22.17 (formerly) [Zhang 2010]; m-calpain [Zhang 2010]

Protein in Danio rerio: studied in [Lal 2012]
Metals and ions in Danio rerio: Ca2+ (activated by Ca2+) [Lal 2012]
Function in Danio rerio: malfunction (knockdown of calpain 2 results in a 2.9fold decrease in the invasion of human glioblastoma cells in zebrafish brain. Calpain 2 knockdown cells demonstrate a 2.3fold lower area of dispersal compared with control cells) [Lal 2012]; physiological function (calpain 2 is required for the invasion of glioblastoma cells in the living zebrafish brain microenvironment) [Lal 2012]
Source tissue in Danio rerio: brain [Lal 2012]; glioblastoma cell [Lal 2012]
Names used in Danio rerio: calpain 2 [Lal 2012]

Protein in Hippoglossus hippoglossus: D2IKJ8 (Atlantic halibut) [Macqueen 2010]
Names used in Hippoglossus hippoglossus: calpain-2 [Macqueen 2010]; calpain-2-like [Macqueen 2010]; m-calpain [Macqueen 2010]

Protein in Macaca fascicularis: CAPN2 (Q9GLG1) [Nakajima 2001]
Source tissue in Macaca fascicularis: corneal epithelium [Nakajima 2001]; retina [Nakajima 2001]

Protein in Ovis aries: studied in [Kawai 2000]
Natural substrates and products in Ovis aries: dihydropteridine reductase + H2O -> ? (the dihydropteridine reductase 29000 Da subunit is cleaved just before the 35th Ser and the 48th Val residue from the N-terminus, generating two new fragments of 21000 Da and 19000 Da which are more active than the native enzyme) [Kawai 2000]
Source tissue in Ovis aries: liver [Kawai 2000]

References:
[Emori 1986] Emori, Y.; Kawasaki, H.; Sugihara, H.; Imajoh, S.; Kawashima, S.; Suzuki K. Isolation and sequence analyses of cDNA clones for the large subunits of two isozymes of rabbit calcium-dependent protease (1986), J. Biol. Chem., 261, 9465-9471.
[Minami 1987] Minami, Y.; Emori, Y.; Kawasaki, H.; Suzuki, K. E-F hand structure-domain of calcium-activated neutral protease (CANP) can bind Ca2+ ions (1987), J. Biochem., 101, 889-895.
[Nakajima 2001] Nakajima, T.; Fukiage, C.; Azuma, M.; Ma, H.; Shearer, T.R. Different expression patterns for ubiquitous calpains and Capn3 splice variants in monkey ocular tissues (2001), Biochim. Biophys. Acta, 1519, 55-64.
[Penny 1985] Penny, I.F.; Taylor, M.A.J.; Harris, A.G.; Etherington, D.J. Purification and immunological characterization of two calcium-activated neutral proteinases from rabbit skeletal muscle (1985), Biochim. Biophys. Acta, 829, 244-252.
[Murakami 1988] Murakami, T.; Ueda, M.; Hamakubo, T.; Murachi, T. Identification of both calpains I and II in nucleated chicken erythrocytes (1988), J. Biochem., 103, 168-171.
[Inomata 1984] Inomata, M.; Nomoto, M.; Hayashi, M.; Nakamura, M.; Imahori, K.; Kawashima, S. Comparison of low and high calcium requiring forms of the calcium-activated neutral protease (CANP) from rabbit skeletal muscle (1984), J. Biochem., 95, 1661-1670.
[Sorimachi H.; Tsukahara T.; Okada-Ban M.; Sugita H.; Ishiura S.; Suzuki K. 1995] Sorimachi H.; Tsukahara T.; Okada-Ban M.; Sugita H.; Ishiura S.; Suzuki K. Identification of a third ubiquitous calpain species - chicken muscle expresses four distinct calpains (1995), Biochim. Biophys. Acta, 1261, 381-393.
[Wang 1991] Wang, J.H.; Jiang, S.T. Properties of calpain II from Tilapia muscle (1991), Agric. Biol. Chem., 55, 339-345.
[Sargianos 1994] Sargianos, N.; Gaitanaki, C.; Beis, I. Purification and characterization of m-calpain from the skeletal muscle of the amphibian Rana ridibunda (1994), J. Exp. Zool., 269, 95-105.
[Wang 1993] Wang, J.H.; Ma, W.C.; Su, J.C.; Chen, C.S.; Jiang, S.T. Comparison of the properties of m-calpain from Tilapia and grass shrimp muscles (1993), J. Agric. Food Chem., 41, 1379-1384.
[Hirao 1984] Hirao, T.; Takahashi, K. Purification and characterization of a calcium-activated neutral protease from monkey brain and its action on neuropeptides (1984), J. Biochem., 96, 775-784.
[Dourdin 1999] Dourdin, N.; Balcerzak, D.; Brustis, J.J.; Poussard, S.; Cottin, P.; Ducastaing, A. Potential m-calpain substrates during myoblast fusion (1999), Exp. Cell Res., 246, 433-442.
[Ojha 2003] Ojha, M.; Barja, F. Spatial and cellular localization of calcium-dependent protease (CDP II) in Allomyces arbuscula (2003), J. Cell Sci., 116, 1095-1105.
[Mkwetshana 2002] Mkwetshana, N.; Naude, R.J.; Oelofsen, W.; Muramoto, K.; Naganuma, T. The purification and characterization of m-calpain from ostrich brain (2002), Int. J. Biochem. Cell Biol., 34, 337-347.
[Han 1999] Han, Y.; Weinman, S.; Boldogh, I.; Walker, R.K.; Brasier, A.R. Tumor necrosis factor-a-inducible I.kappa.Ba proteolysis mediated by cytosolic m-calpain. A mechanism parallel to the ubiquitin-proteasome pathway for nuclear factor-kB activation (1999), J. Biol. Chem., 274, 787-794.
[Ladrat 2002] Ladrat, C.; Verrez-Bagnis, V.; Noel, J.; Fleurence, J. Milli-calpain from sea bass (Dicentrarchus labrax) white muscle: purification, characterization of its activity and activation in vitro (2002), Mar. Biotechnol., 4, 51-62.
[Kawai 2000] Kawai, K.; Fujimoto, K.; Okamoto, A.; Inaba, A.; Yamada, H.; Katoh, S. Transient activation of dihydropteridine reductase by Ca2+-activated proteolysis (2000), Zool. Sci., 17, 437-443.
[Zhang 2010] Zhang, L.; Ma, B.; Wu, J.; Fei, C.; Yang, L.; Wan, H. Cloning and characterization of the yak gene coding for calpastatin and in silico analysis of its putative product (2010), Acta Biochim. Pol., 57, 35-41.
[Macqueen 2010] Macqueen, D.J.; Meischke, L.; Manthri, S.; Anwar, A.; Solberg, C.; Johnston, I.A. Characterisation of capn1, capn2-like, capn3 and capn11 genes in Atlantic halibut (Hippoglossus hippoglossus L.): Transcriptional regulation across tissues and in skeletal muscle at distinct nutritional states (2010), Gene, 453, 45-58.
[Gaarder 2011] Gaarder, M.; Thomassen, M.; Veiseth-Kent, E. Identification of calpastatin, ?-calpain and m-calpain in Atlantic salmon (Salmo salar L.) muscle (2011), Food Chem., 125, 1091-1096.
[Lal 2012] Lal, S.; La Du, J.; Tanguay, R.; Greenwood, J. Calpain 2 is required for the invasion of glioblastoma cells in the zebrafish brain microenvironment (2012), J. Neurosci. Res., 90, 769-781.
[Biswas 2019] Biswas, A.K.; Tandon, S. Single-step purification of calpain-1, calpain-2, and calpastatin using anion-exchange chromatography (2019), Methods Mol. Biol., 1915, 3-11 .